Crystal structures of the UDP-diacylglucosamine pyrophosphohydrase LpxH from Pseudomonas aeruginosa
Crystal structures of the UDP-diacylglucosamine pyrophosphohydrase LpxH from Pseudomonas aeruginosa. Chiaki Okada, et al. Sci Rep. 2016;6:32822. PMC5016852, F1

Kdo2-Lipid A synthesis from UDP-N-acetylglucosamine (UDP-GlcNAc) is catalyzed by nine enzymes. The fourth step of the pathway involves the hydrolysis of a pyrophosphate moiety of UDP-2,3-diacylglucosamine (UDP-2,3-diacyl-GlcN) and yields UMP and 2,3-diacylglucosamine-1-phosphate (lipid X). The enzyme responsible for this hydrolysis reaction is the specific pyrophosphatase LpxH. In a few bacteria, this reaction is catalyzed by LpxI. In the fifth step, LpxB condenses UDP-2,3-diacyl-GlcN with lipid X to form 2′,3′-diacylglucosamine-(β,1′-6)-2,3-diacylglucosamine 1-phosphate (DSMP).
